iJN678: PHB byosynthesis
Organism: Synechocystis sp. PCC 6803
3 reactions and 4 genes.

reaction | equation | compartment | EC | gene rule | PMID
ACACT1r: Acetyl-CoA C-acetyltransferase | 2 Acetyl-CoA -> Acetoacetyl-CoA + Coenzyme A | cytosol | 2.3.1.9 | thl | -
AACOAR_syn: Acetoacetyl CoA reductase | Acetoacetyl-CoA + H+ + Nicotinamide adenine dinucleotide phosphate - reduced -> (R)-3-Hydroxybutyryl-CoA + Nicotinamide adenine dinucleotide phosphate | cytosol | 1.1.1.36 | fabG | -
PHBS_syn: PHB synthetasa | (R)-3-Hydroxybutyryl-CoA + Growing PHB granule -> PHB granule + Coenzyme A | cytosol | - | slr1829 and phbC | -

Genes: thl, fabG, slr1829, phbC